Panobinostat (part 1 of 11)
Homo sapiens, Comparative Toxicogenomics Database, MeSH D000077767

Panobinostat results in increased expression of mRNA:
- ABAT, ACAD11, ACKR3, ACP3, ACSL1, ACSM3, ADAM28, ADAMTS15, ADAMTS19, ADCYAP1, ADCYAP1R1, AFAP1L1, AHNAK, AJAP1, ALCAM, ALDH1A3, ALDH1L2, ALKAL2, ALX1, AMER2, AMIGO2, ANGPT1, ANGPT2, ANKH, ANKRD1, ANXA1, ANXA2, ANXA2P2, ANXA2P3, ANXA3, AP1M2, APELA, ARAP2, ARHGAP18, ARHGAP6, ARID5B, ARRB1, ASNS, ASS1, ASTN2, ATF3, ATP23, ATP2C2, ATP6V0A4, ATP6V0D2, ATP8B1, ATP8B3, AXIN2, B3GNT7, BACE2, BAG2, BAMBI, BAZ1A, BCL11A, BEX5, BHLHE40, BMP2, BMP4, BMP5, BMP7, BMPER, BNC2, BNIPL, BOC, BRI3BP, BRINP1, BSPRY, C11orf96, C12orf56, C19orf33, C1GALT1, C3orf52, C8orf34, C8orf34-AS1, CA12, CA8, CACNA2D1, CALB2, CALCA, CASP8, CBLC, CCDC140, CCDC69, CCL26, CD24, CD44, CD52, CD55, CD74, CD9, CDC42EP5, CDH1, CDH10, CDH18, CDH3, CDK6, CDON, CEBPB, CEBPD, CEP85L, CGNL1, CHAC1, CHGA, CHODL, CHRM3, CHST15, CHST4, CHSY1, CITED2, CLDN1, CLDN23, CLDN4, CLDN6, CLDN7, CLIC6, CLSTN2, CLU, CNMD, CNRIP1, CNTN1, COBL, COBLL1, COL14A1, COL1A2, COL23A1, COL5A2, COL5A3, COL6A1, COL6A3, COL9A3, COLEC12, COMTD1, CORO2A, CPE, CPED1, CPNE4, CPXM2, CR1L, CR2, CRABP2, CRIPTO, CRISPLD1, CRYBG1, CX3CL1, CXCL12, CXCL14, CXCL5, CXXC5, CYP1A1, CYP1B1 (PMID 26272509)
- CYRIA, DACH2, DACT1, DCAF4, DCC, DCLK1, DENND4A, DEPDC7, DEPTOR, DHRS3, DIAPH2, DLC1, DLX3, DMRTA2, DOCK5, DOCK9, DPPA5, DRC11, DSC2, DUSP10, DUSP5, DYNC1I1, EBF1, EDN1, EDNRA, EDNRB, EFNA1, EGFL8, ELF1, ELF3, ELF5, ELK3, ELMOD1, EMP1, ENPP2, EOGT, EPAS1, EPB41L3, EPB41L5, EPCAM, EPHA3, EPHA7, EPSTI1, ERBB3, ERP27, ERVH-1, ERVH48-1, ERVMER61-1, ESRG, ESRP1, ESRP2, ETNK1, ETS1, EZR, F2RL1, FABP3, FAM13C, FAM162B, FAM43A, FAM89A, FBXO2, FERMT1, FGD5, FGF19, FGFBP3, FGFR3, FLNB, FLT1, FOXC1, FOXC2, FOXD3, FOXH1, FOXO1, FREM1, FUT4, FZD10, FZD7, GABRB2, GABRB3, GAD1, GADD45B, GALNT18, GALNT3, GAP43, GAS7, GATA2, GATA3, GBX2, GCHFR, GJA3, GLRX2, GLS, GNAS, GNG11, GPD1L, GPR37, GREM1, GRHL3, GYPC, HACD1, HAPLN1, HAS2, HDAC8, HERC5, HES2, HEY2, HK1, HLA-DMA, HLA-DPB2, HMOX1, HNMT, HPDL, HPS1, HRK, HSPA4L, ICAM1, ICAM3, ID4, IDH3A, IER3, IFI16, IFI30, IFITM1, IGDCC3, IGF2, IGFBP7, IL20RB, IL27RA, INF2, INHBE, INSC, IQGAP1, IRF6, IRX1, IRX2, IRX3, ITGA8, ITGA9, ITIH5, ITPR2, JADE2, JAZF1, JCAD, JDP2, JUN, KANK4, KCNG1, KCTD1, KCTD12, KIAA0040 (PMID 26272509)
- KIAA1755, KIFAP3, KIT, KITLG, KLF15, KLF5, KLF6, KLHL14, KLK8, KLRG2, KREMEN1, KRT18, KRT8, L1CAM, L1TD1, LACC1, LACTB, LAMA2, LAMA4, LAMC2, LAMP2, LAYN, LDHD, LGALS3, LHFPL6, LHX8, LIFR, LINC00458, LINC00491, LINC00540, LINC00545, LINC00698, LINC01003, LINGO2, LMF1, LNX1, LPAR6, LRRC17, LRRC8E, LRRN3, LY75, LYN, LYPD3, LYSMD2, LYZL6, LZTS1, MACC1, MAFB, MAGI2, MAN1A1, MANEAL, MAP1LC3C, MAP2, MAPK13, MBNL3, MBOAT1, MCC, MCOLN3, MDFIC, MED13L, MEF2C, MEOX1, METRNL, MIA, MICALL1, MICB, MID1IP1, MIR22HG, MMP14, MNX1, MPZ, MSX1, MSX2, MTARC2, MTHFD2L, MUC15, MUC4, MYCN, MYLIP, MYO1D, MYOCD, MYOF, NABP1, NANOG, NANS, NAV3, NEAT1, NEFL, NEFM, NELL1, NFE2L2, NFIB, NGEF, NGFR, NIPAL2, NKD1, NME8, NMI, NMNAT2, NOCT, NOG, NPFFR2, NPNT, NPR3, NPY, NQO1, NQO2, NR2F1, NRIP1, NRP1, NUDT4, NWD2, OAT, OLFM3, OLFML3, OPCML, OSBPL10, OVOL1, PABPC4L, PABPC5, PAX2, PAX3, PAX7, PCDH10, PCDH20, PCDH7, PCDH8, PCOLCE2, PDE3A, PDE4D, PDE4DIP, PDGFA, PDGFC, PDGFRA, PDIA5, PDLIM1, PDPN, PDYN, PFKP, PGM1, PHLDA1, PHLDA2, PIM1, PIPOX, PITX2, PKDCC, PKM, PKNOX2, PLA2G2A, PLA2G4A (PMID 26272509)
- PLA2G7, PLAAT5, PLAT, PLAU, PLBD1, PLCE1, PLOD2, PLP1, PLSCR1, PLXNA2, PMEPA1, PNP, PODXL, POLR3G, POU3F3, POU5F1, POU5F1B, POU5F1P3, POU5F1P4, PPARGC1B, PPIB, PPIC, PPL, PPM1J, PPM1K, PPP1R13L, PPP1R1A, PPP1R3B, PPP1R3D, PRAG1, PRDM1, PRDM14, PREX1, PRKACA, PRKCA, PRKCB, PRKCH, PRNP, PRODH, PRR15, PRR16, PRRG1, PRRX1, PRSS12, PRSS8, PTCHD1, PTGER4, PXDC1, PYCARD, RAB11FIP4, RAB17, RAB20, RAB31, RAB3C, RAB7B, RABGAP1L, RAC2, RARB, RARRES2, RASEF, RASSF3, RBFOX1, RBM43, RBP1, RBPMS2, RCAN1, RELN, REST, RFTN2, RFX4, RGS5, RHOB, RHOBTB3, RIMS1, RIPK4, RND3, RNF144B, RNF150, RNF217, RNF43, ROR1, RPP25, RPRM, RPRML, RPS24, RREB1, RSPO3, RUNX1T1, RUNX3, S100A10, S100A11, S100A11P1, S100A4, S100A6, S100B, S1PR5, SAT1, SBF2, SCG3, SCGB3A2, SCML1, SCN4B, SCNN1A, SCNN1G, SCRG1, SDC4, SEC24D, SELENOI, SELENOP, SEMA3C, SEMA3E, SEPTIN6, SERPINB9, SEZ6, SFMBT2, SFN, SGK3, SGPP1, SGPP2, SH3KBP1, SHB, SIX1, SKAP2, SLC16A1, SLC16A4, SLC18B1, SLC19A3, SLC1A3, SLC24A3, SLC25A12, SLC25A16, SLC2A3, SLC30A4, SLC35F2, SLC39A8, SLC40A1, SLC43A1, SLC52A3, SLC7A10, SLC7A11, SLC7A5, SLCO4C1, SLIT1, SLIT2, SLIT3, SLITRK6, SMARCA2, SMYD2, SNAI2, SNAP25 (PMID 26272509)
- SOCS1, SOCS2, SOX10, SOX8, SOX9, SP140L, SP5, SP6, SPHK1, SPINK1, SPINK2, SPP1, SPSB4, SQOR, SST, ST3GAL1, STAT6, STC1, STEAP3, STIMATE-MUSTN1, STMN2, STRA6, STYK1, SULT1A2, SULT1C2, SUSD2, SUSD3, SV2C, SYK, SYNE1, SYNE3, SYNGR1, SYNPR, SYT4, SYT7, TAC1, TACC1, TACSTD2, TAGLN2, TANC1, TARS1, TDRP, TENM2, TENT5B, TES, TFAP2A, TFAP2B, TFAP2C, TFCP2L1, TFPI, TFPI2, TGFB1I1, THBS2, THRB, TMC5, TMED5, TMEM125, TMEM144, TMEM154, CDC50B, TMEM64, TMOD2, TNFRSF11B, TNFRSF12A, TNFSF11, TNIK, TNN, TOX, TPD52L1, TRABD2B, TRIM14, TRIM38, TRIM6, TRIM69, TRIM9, TRNP1, TRPC6, TRPS1, TSPO, TTC29, TUBB2A, TWIST1, UGT8, UNC5C, USP28, UTF1, VAMP7, VAMP8, VASH2, VENTX, VEPH1, VGLL1, VGLL3, VHRT, WDR72, WFDC2, WNT10B, WNT3, WNT4, WWC1, YAP1, ZFHX4-AS1, ZFP36L2, ZFP42, ZIC3, ZNF165, ZNF600, ZNF750, ZYG11A (PMID 26272509)
- BMF, DMXL1, DYRK3, EAF2, HIP1, HMCES, IL3RA, INPP5F, JARID2, MYBL1, MYO1E, NEU1, RAB11FIP1, RGL1, RNF24, SMIM14, ST3GAL5, TBC1D16, TMCC2, TNFRSF19, TULP4, ZNF280C (PMID 33770205)
- COL11A1, NEGR1 (PMID 27188386)
- GADD45A, GADD45G (PMID 23681230)

Panobinostat results in decreased expression of mRNA:
- ABCA5, ABHD14A, ADA, ADAM12, ADAM22, ADGRG1, ADGRL3, ADGRV1, AFDN-DT, AKAP12, ALDH1A2, AOX1, ARFGEF3, ARHGAP15, ARHGAP5, ARMH4, ARNT2, ARX, ASTN1, ATP6V0A2, ATP9A, BCL2, BCL2L11, BEGAIN, BEST4, C14orf39, C1orf53, C1QTNF4, C2CD2, C2orf68, MISO1, C6orf141, C9orf72, CA4, CACNB2, CADM4, CAPN6, CCDC136, CCDC177, CCKBR, CCNG2, CCNT2, CDC42EP3, CDH2, CDH8, CELF5, CFAP91, CLGN, CLTRN, CNKSR2, CNTN2, COLGALT2, CRYBA1, CRYBA4, CSPG5, CTNND2, CUL3, CYREN, DAB1, DAZL, DCAF12L2, DCLK2, DENND1A, DENND1B, DENND2A, DEPDC1B, DIPK1C, DLK1, DLX6, DPY19L2P2, DST, DUSP4, E2F2, ECPAS, EFNA5, EGF, EIF3M, EIF4E3, ELOVL2, ELP4, EMILIN3, EPHA4, EPHB2, ERAP1, ETV1, EXT1, F2RL2, FAM124A, FAM149A, FAM168A, ZBED11, FAM226B, FANK1, FAT3, FBLN7, FBN1, FEZ1, FEZF2, FGF8, FGF9, FHOD3, FJX1, FLRT2, FNDC5, FRRS1L, FRZB, FUT9, FZD2, FZD3, FZD5, GARIN1B, GATA4, GKAP1, GLCCI1, GLIS3, GNG8, GPC3, GPC4, GPC6, GPR173, GPR27, GRIA3, GRIK3, GRM3, GSEC, H2BC12, H2BW4P, HEG1, HES5, HESX1, HMGCLL1, HS3ST3B1, IFT25, IGFBP3, IL17RD, IL1RAPL1, ITGB5, ANOS1, KAT2B, KAT7, KBTBD11, KCNC1, KCND2, KCNH5, KCNJ13, KCNK10, KCNN3, KIAA1549, KIF13A, KIZ (PMID 26272509)
- KLF3-AS1, LCTL, LHX2, LIMCH1, LINC00515, LINC03124, LIX1, LMAN1, LMO2, LMO3, LRIG1, LRP12, LRP2, LRRC3B, LRRC55, LRRC8B, MAB21L2, MACROD2, MACROH2A1, MAILR, MAK, MAP6, MAPK10, MCUB, ME3, MECOM, MFAP3L, MFNG, MIAT, MPPED2, MVB12A, MXRA7, MYLK, NALF1, NANOS1, NAV1, NCALD, NCOA7, NDP, NDUFB1, NELL2, NEXMIF, NF1, NFASC, NFATC4, NIFK-AS1, NKAIN3, NLGN1, NOL4, NPY1R, NPY2R, NR2F2, NRG1, NRIP3, NSD2, NTN4, NUAK2, OLA1, OPRK1, ORM1, ORM2, OVOS2P, PAK3, PAMR1, PAX6, PCDHB14, PDE10A, PHIP, PLXNC1, POLI, PON1, POPDC3, POU3F1, PPOX, PPP1R9A, PPP2R2B, PROK2, PRSS23, PRUNE2, PTGS1, PTPN5, PTPRN2, PTPRO, PURG, RAB33A, RAB3IP, RASA2, RASSF10, RAX, RBFOX3, RBM24, RGMA, RNF175, RNF182, RPL31, RPS6KA6, RRAGD, RSPO2, RTN1, RYR3, S1PR3, SALL2, SALL3, SCCPDH, SCN7A, SCUBE2, SEMA5A, SEMA6D, SERPINF1, SESTD1, SFMBT1, SFRP1, SFRP2, SIX3, SIX6, SLC16A14, SLC25A53, SLC39A6, SLC6A8, SLC9B2, SMAD2, SMOC1, SNX25, SOCS3, SORCS2, SORD, SOX11, SOX2, SOX21-AS1, SOX2-OT, SOX3, SP8, SPRY1, SRCIN1, SSBP2, ST6GALNAC5, STK32A, SYT11, TBC1D30, TBC1D8, TDRKH, THAP9, TLE4, TMEM163, TMEM169, TMEM170B, TMEM178A, TMEM18, TMEM218, TMEM74 (PMID 26272509)
- TMEM88, TOX2, TOX3, TRPC4, TSPOAP1, TSPOAP1-AS1, UNC5A, UQCC2, USP49, VAPA, WNT5A, WNT5B, ZBTB16, ZC3H12C, ZEB1, ZFP14, ZNF385B, ZNF385D, ZNF436, ZNF436-AS1, ZNF483, ZNF503, ZNF503-AS2, ZNF519, ZNF521, ZNF785, ZNF93, ZSCAN16-AS1 (PMID 26272509)
- AP5S1, CDK5R1, DTWD1, GPR183, MSL1, NRROS, PYM1, RBM22, ZBTB1, ZFY (PMID 33770205)
- ACTA2, BIRC5, HDAC9 (PMID 30481203)

Panobinostat affects the expression of mRNA:
- ARHGAP31, ARID2, BCL2, BMPR1B, CC2D2A, CD200, FAM163A, FAXC, FBXO8, FIGN, GUCY1A1, LIN28B, LRRN3, LRRTM1, MEIS2, MSL1, NFIC, NHSL2, NPY2R, NSMAF, POPDC2, PTPN9, SENP6, ST8SIA2, ST8SIA3, TBL1XR1, TBX3, TFAP2B, TGFBRAP1, TRIM8, UNC5C, ZMYND8, ZNF462, ZNF827 (PMID 26733615)

Panobinostat results in increased expression of protein:
- CDKN1A, CDKN1B (PMID 18445700)
- BCL2L11 (PMID 24435446)
- CD274 (PMID 26775640)
- H2AX (PMID 22923501)

Panobinostat results in decreased expression of protein:
- BCL2, MYC (PMID 24435446)
- LIN28B, MYCN (PMID 26733615)

Panobinostat results in increased acetylation of protein:
- H3-4, H4C16 (PMID 19215824)
- STAT3 (PMID 26775640)
- TP53 (PMID 23681230)

Panobinostat results in decreased phosphorylation of protein:
- POLR2A (PMID 24435446)

Panobinostat results in increased expression of protein alternative form:
- TP63 (PMID 20043870)

Interactions in context:
- [NOG protein co-treated with Panobinostat co-treated with dorsomorphin co-treated with 4-(5-benzo(1,3)dioxol-5-yl-4-pyridin-2-yl-1H-imidazol-2-yl)benzamide] results in increased expression of ABAT mRNA (PMID 27188386)
- [NOG protein co-treated with Panobinostat co-treated with dorsomorphin co-treated with 4-(5-benzo(1,3)dioxol-5-yl-4-pyridin-2-yl-1H-imidazol-2-yl)benzamide] results in decreased expression of ABCA5 mRNA (PMID 27188386)
- [NOG protein co-treated with Panobinostat co-treated with dorsomorphin co-treated with 4-(5-benzo(1,3)dioxol-5-yl-4-pyridin-2-yl-1H-imidazol-2-yl)benzamide] results in increased expression of ABCG2 mRNA (PMID 27188386)
- [NOG protein co-treated with Panobinostat co-treated with dorsomorphin co-treated with 4-(5-benzo(1,3)dioxol-5-yl-4-pyridin-2-yl-1H-imidazol-2-yl)benzamide] results in decreased expression of ABHD14A mRNA (PMID 27188386)
- [Cisplatin co-treated with Panobinostat] affects the expression of ABL1 mRNA (PMID 21791302)
- [NOG protein co-treated with Panobinostat co-treated with dorsomorphin co-treated with 4-(5-benzo(1,3)dioxol-5-yl-4-pyridin-2-yl-1H-imidazol-2-yl)benzamide] results in increased expression of ACKR3 mRNA (PMID 27188386)
- [NOG protein co-treated with Panobinostat co-treated with dorsomorphin co-treated with 4-(5-benzo(1,3)dioxol-5-yl-4-pyridin-2-yl-1H-imidazol-2-yl)benzamide] results in increased expression of ACP3 mRNA (PMID 27188386)
- [NOG protein co-treated with Panobinostat co-treated with dorsomorphin co-treated with 4-(5-benzo(1,3)dioxol-5-yl-4-pyridin-2-yl-1H-imidazol-2-yl)benzamide] results in increased expression of ACSL1 mRNA (PMID 27188386)
- [NOG protein co-treated with Panobinostat co-treated with dorsomorphin co-treated with 4-(5-benzo(1,3)dioxol-5-yl-4-pyridin-2-yl-1H-imidazol-2-yl)benzamide] results in decreased expression of ADA mRNA (PMID 27188386)
- [NOG protein co-treated with Panobinostat co-treated with dorsomorphin co-treated with 4-(5-benzo(1,3)dioxol-5-yl-4-pyridin-2-yl-1H-imidazol-2-yl)benzamide] results in decreased expression of ADAM12 mRNA (PMID 27188386)
- [NOG protein co-treated with Panobinostat co-treated with dorsomorphin co-treated with 4-(5-benzo(1,3)dioxol-5-yl-4-pyridin-2-yl-1H-imidazol-2-yl)benzamide] results in decreased expression of ADAM22 mRNA (PMID 27188386)
- [NOG protein co-treated with Panobinostat co-treated with dorsomorphin co-treated with 4-(5-benzo(1,3)dioxol-5-yl-4-pyridin-2-yl-1H-imidazol-2-yl)benzamide] results in increased expression of ADAM28 mRNA (PMID 27188386)
- [NOG protein co-treated with Panobinostat co-treated with dorsomorphin co-treated with 4-(5-benzo(1,3)dioxol-5-yl-4-pyridin-2-yl-1H-imidazol-2-yl)benzamide] results in increased expression of ADAMTS15 mRNA (PMID 27188386)
- [NOG protein co-treated with Panobinostat co-treated with dorsomorphin co-treated with 4-(5-benzo(1,3)dioxol-5-yl-4-pyridin-2-yl-1H-imidazol-2-yl)benzamide] results in increased expression of ADAMTS17 mRNA (PMID 27188386)
- [NOG protein co-treated with Panobinostat co-treated with dorsomorphin co-treated with 4-(5-benzo(1,3)dioxol-5-yl-4-pyridin-2-yl-1H-imidazol-2-yl)benzamide] results in increased expression of ADAMTS19 mRNA (PMID 27188386)
- [NOG protein co-treated with Panobinostat co-treated with dorsomorphin co-treated with 4-(5-benzo(1,3)dioxol-5-yl-4-pyridin-2-yl-1H-imidazol-2-yl)benzamide] results in increased expression of ADCYAP1 mRNA (PMID 27188386)
- [NOG protein co-treated with Panobinostat co-treated with dorsomorphin co-treated with 4-(5-benzo(1,3)dioxol-5-yl-4-pyridin-2-yl-1H-imidazol-2-yl)benzamide] results in increased expression of ADCYAP1R1 mRNA (PMID 27188386)
- [NOG protein co-treated with Panobinostat co-treated with dorsomorphin co-treated with 4-(5-benzo(1,3)dioxol-5-yl-4-pyridin-2-yl-1H-imidazol-2-yl)benzamide] results in decreased expression of ADGRG1 mRNA (PMID 27188386)
- [NOG protein co-treated with Panobinostat co-treated with dorsomorphin co-treated with 4-(5-benzo(1,3)dioxol-5-yl-4-pyridin-2-yl-1H-imidazol-2-yl)benzamide] results in increased expression of ADGRG6 mRNA (PMID 27188386)
- [NOG protein co-treated with Panobinostat co-treated with dorsomorphin co-treated with 4-(5-benzo(1,3)dioxol-5-yl-4-pyridin-2-yl-1H-imidazol-2-yl)benzamide] results in decreased expression of ADGRL3 mRNA (PMID 27188386)
- [NOG protein co-treated with Panobinostat co-treated with dorsomorphin co-treated with 4-(5-benzo(1,3)dioxol-5-yl-4-pyridin-2-yl-1H-imidazol-2-yl)benzamide] results in decreased expression of ADGRV1 mRNA (PMID 27188386)
- [NOG protein co-treated with Panobinostat co-treated with dorsomorphin co-treated with 4-(5-benzo(1,3)dioxol-5-yl-4-pyridin-2-yl-1H-imidazol-2-yl)benzamide] results in increased expression of ADRA2A mRNA (PMID 27188386)
- [NOG protein co-treated with Panobinostat co-treated with dorsomorphin co-treated with 4-(5-benzo(1,3)dioxol-5-yl-4-pyridin-2-yl-1H-imidazol-2-yl)benzamide] results in increased expression of AFAP1L1 mRNA (PMID 27188386)
- [NOG protein co-treated with Panobinostat co-treated with dorsomorphin co-treated with 4-(5-benzo(1,3)dioxol-5-yl-4-pyridin-2-yl-1H-imidazol-2-yl)benzamide] results in decreased expression of AFDN-DT mRNA (PMID 27188386)
- [NOG protein co-treated with Panobinostat co-treated with dorsomorphin co-treated with 4-(5-benzo(1,3)dioxol-5-yl-4-pyridin-2-yl-1H-imidazol-2-yl)benzamide] results in increased expression of AHNAK mRNA (PMID 27188386)
- [NOG protein co-treated with Panobinostat co-treated with dorsomorphin co-treated with 4-(5-benzo(1,3)dioxol-5-yl-4-pyridin-2-yl-1H-imidazol-2-yl)benzamide] results in increased expression of AJAP1 mRNA (PMID 27188386)
- [NOG protein co-treated with Panobinostat co-treated with dorsomorphin co-treated with 4-(5-benzo(1,3)dioxol-5-yl-4-pyridin-2-yl-1H-imidazol-2-yl)benzamide] results in decreased expression of AKAP12 mRNA (PMID 27188386)
- [Bortezomib co-treated with Panobinostat] results in decreased activity of AKT1 protein (PMID 18445700)
- [NOG protein co-treated with Panobinostat co-treated with dorsomorphin co-treated with 4-(5-benzo(1,3)dioxol-5-yl-4-pyridin-2-yl-1H-imidazol-2-yl)benzamide] results in increased expression of ALCAM mRNA (PMID 27188386)
- [NOG protein co-treated with Panobinostat co-treated with dorsomorphin co-treated with 4-(5-benzo(1,3)dioxol-5-yl-4-pyridin-2-yl-1H-imidazol-2-yl)benzamide] results in decreased expression of ALDH1A2 mRNA (PMID 27188386)
- [NOG protein co-treated with Panobinostat co-treated with dorsomorphin co-treated with 4-(5-benzo(1,3)dioxol-5-yl-4-pyridin-2-yl-1H-imidazol-2-yl)benzamide] results in increased expression of ALDH1A3 mRNA (PMID 27188386)
- [NOG protein co-treated with Panobinostat co-treated with dorsomorphin co-treated with 4-(5-benzo(1,3)dioxol-5-yl-4-pyridin-2-yl-1H-imidazol-2-yl)benzamide] results in increased expression of ALDH1L2 mRNA (PMID 27188386)
- [NOG protein co-treated with Panobinostat co-treated with dorsomorphin co-treated with 4-(5-benzo(1,3)dioxol-5-yl-4-pyridin-2-yl-1H-imidazol-2-yl)benzamide] results in increased expression of ALKAL2 mRNA (PMID 27188386)
- [NOG protein co-treated with Panobinostat co-treated with dorsomorphin co-treated with 4-(5-benzo(1,3)dioxol-5-yl-4-pyridin-2-yl-1H-imidazol-2-yl)benzamide] results in increased expression of ALX1 mRNA (PMID 27188386)
- [NOG protein co-treated with Panobinostat co-treated with dorsomorphin co-treated with 4-(5-benzo(1,3)dioxol-5-yl-4-pyridin-2-yl-1H-imidazol-2-yl)benzamide] results in increased expression of AMER2 mRNA (PMID 27188386)
- [NOG protein co-treated with Panobinostat co-treated with dorsomorphin co-treated with 4-(5-benzo(1,3)dioxol-5-yl-4-pyridin-2-yl-1H-imidazol-2-yl)benzamide] results in increased expression of AMIGO2 mRNA (PMID 27188386)
- [NOG protein co-treated with Panobinostat co-treated with dorsomorphin co-treated with 4-(5-benzo(1,3)dioxol-5-yl-4-pyridin-2-yl-1H-imidazol-2-yl)benzamide] results in increased expression of ANG mRNA (PMID 27188386)
- [NOG protein co-treated with Panobinostat co-treated with dorsomorphin co-treated with 4-(5-benzo(1,3)dioxol-5-yl-4-pyridin-2-yl-1H-imidazol-2-yl)benzamide] results in increased expression of ANGPT1 mRNA (PMID 27188386)
- [NOG protein co-treated with Panobinostat co-treated with dorsomorphin co-treated with 4-(5-benzo(1,3)dioxol-5-yl-4-pyridin-2-yl-1H-imidazol-2-yl)benzamide] results in increased expression of ANGPT2 mRNA (PMID 27188386)
- [NOG protein co-treated with Panobinostat co-treated with dorsomorphin co-treated with 4-(5-benzo(1,3)dioxol-5-yl-4-pyridin-2-yl-1H-imidazol-2-yl)benzamide] results in increased expression of ANKH mRNA (PMID 27188386)
- [NOG protein co-treated with Panobinostat co-treated with dorsomorphin co-treated with 4-(5-benzo(1,3)dioxol-5-yl-4-pyridin-2-yl-1H-imidazol-2-yl)benzamide] results in increased expression of ANKRD1 mRNA (PMID 27188386)
- [NOG protein co-treated with Panobinostat co-treated with dorsomorphin co-treated with 4-(5-benzo(1,3)dioxol-5-yl-4-pyridin-2-yl-1H-imidazol-2-yl)benzamide] results in increased expression of ANKRD22 mRNA (PMID 27188386)
- [NOG protein co-treated with Panobinostat co-treated with dorsomorphin co-treated with 4-(5-benzo(1,3)dioxol-5-yl-4-pyridin-2-yl-1H-imidazol-2-yl)benzamide] results in decreased expression of ANKS1B mRNA (PMID 27188386)
- [NOG protein co-treated with Panobinostat co-treated with dorsomorphin co-treated with 4-(5-benzo(1,3)dioxol-5-yl-4-pyridin-2-yl-1H-imidazol-2-yl)benzamide] results in increased expression of ANO3 mRNA (PMID 27188386)
- [NOG protein co-treated with Panobinostat co-treated with dorsomorphin co-treated with 4-(5-benzo(1,3)dioxol-5-yl-4-pyridin-2-yl-1H-imidazol-2-yl)benzamide] results in decreased expression of ANOS1 mRNA (PMID 27188386)
- [NOG protein co-treated with Panobinostat co-treated with dorsomorphin co-treated with 4-(5-benzo(1,3)dioxol-5-yl-4-pyridin-2-yl-1H-imidazol-2-yl)benzamide] results in increased expression of ANXA2 mRNA (PMID 27188386)
- [NOG protein co-treated with Panobinostat co-treated with dorsomorphin co-treated with 4-(5-benzo(1,3)dioxol-5-yl-4-pyridin-2-yl-1H-imidazol-2-yl)benzamide] results in increased expression of ANXA2P2 mRNA (PMID 27188386)
- [NOG protein co-treated with Panobinostat co-treated with dorsomorphin co-treated with 4-(5-benzo(1,3)dioxol-5-yl-4-pyridin-2-yl-1H-imidazol-2-yl)benzamide] results in increased expression of ANXA2P3 mRNA (PMID 27188386)
- [NOG protein co-treated with Panobinostat co-treated with dorsomorphin co-treated with 4-(5-benzo(1,3)dioxol-5-yl-4-pyridin-2-yl-1H-imidazol-2-yl)benzamide] results in increased expression of ANXA3 mRNA (PMID 27188386)
- [NOG protein co-treated with Panobinostat co-treated with dorsomorphin co-treated with 4-(5-benzo(1,3)dioxol-5-yl-4-pyridin-2-yl-1H-imidazol-2-yl)benzamide] results in increased expression of ANXA9 mRNA (PMID 27188386)
- [NOG protein co-treated with Panobinostat co-treated with dorsomorphin co-treated with 4-(5-benzo(1,3)dioxol-5-yl-4-pyridin-2-yl-1H-imidazol-2-yl)benzamide] results in decreased expression of AOX1 mRNA (PMID 27188386)
- [NOG protein co-treated with Panobinostat co-treated with dorsomorphin co-treated with 4-(5-benzo(1,3)dioxol-5-yl-4-pyridin-2-yl-1H-imidazol-2-yl)benzamide] results in increased expression of AP1M2 mRNA (PMID 27188386)
- [NOG protein co-treated with Panobinostat co-treated with dorsomorphin co-treated with 4-(5-benzo(1,3)dioxol-5-yl-4-pyridin-2-yl-1H-imidazol-2-yl)benzamide] results in increased expression of APOBEC3B mRNA (PMID 27188386)
- [NOG protein co-treated with Panobinostat co-treated with dorsomorphin co-treated with 4-(5-benzo(1,3)dioxol-5-yl-4-pyridin-2-yl-1H-imidazol-2-yl)benzamide] results in increased expression of ARAP2 mRNA (PMID 27188386)
- [NOG protein co-treated with Panobinostat co-treated with dorsomorphin co-treated with 4-(5-benzo(1,3)dioxol-5-yl-4-pyridin-2-yl-1H-imidazol-2-yl)benzamide] results in decreased expression of ARFGEF3 mRNA (PMID 27188386)
- [NOG protein co-treated with Panobinostat co-treated with dorsomorphin co-treated with 4-(5-benzo(1,3)dioxol-5-yl-4-pyridin-2-yl-1H-imidazol-2-yl)benzamide] results in decreased expression of ARHGAP15 mRNA (PMID 27188386)
- [NOG protein co-treated with Panobinostat co-treated with dorsomorphin co-treated with 4-(5-benzo(1,3)dioxol-5-yl-4-pyridin-2-yl-1H-imidazol-2-yl)benzamide] results in increased expression of ARHGAP18 mRNA (PMID 27188386)
- [NOG protein co-treated with Panobinostat co-treated with dorsomorphin co-treated with 4-(5-benzo(1,3)dioxol-5-yl-4-pyridin-2-yl-1H-imidazol-2-yl)benzamide] results in increased expression of ARHGAP24 mRNA (PMID 27188386)
- (+)-JQ1 compound promotes the reaction [Panobinostat affects the expression of ARHGAP31 mRNA] (PMID 26733615)
- Panobinostat promotes the reaction [(+)-JQ1 compound affects the expression of ARHGAP31 mRNA] (PMID 26733615)
- [NOG protein co-treated with Panobinostat co-treated with dorsomorphin co-treated with 4-(5-benzo(1,3)dioxol-5-yl-4-pyridin-2-yl-1H-imidazol-2-yl)benzamide] results in decreased expression of ARHGAP5 mRNA (PMID 27188386)
- [NOG protein co-treated with Panobinostat co-treated with dorsomorphin co-treated with 4-(5-benzo(1,3)dioxol-5-yl-4-pyridin-2-yl-1H-imidazol-2-yl)benzamide] results in increased expression of ARHGAP6 mRNA (PMID 27188386)
- (+)-JQ1 compound promotes the reaction [Panobinostat affects the expression of ARID2 mRNA] (PMID 26733615)
- Panobinostat promotes the reaction [(+)-JQ1 compound affects the expression of ARID2 mRNA] (PMID 26733615)
- [NOG protein co-treated with Panobinostat co-treated with dorsomorphin co-treated with 4-(5-benzo(1,3)dioxol-5-yl-4-pyridin-2-yl-1H-imidazol-2-yl)benzamide] results in increased expression of ARID5B mRNA (PMID 27188386)
- [NOG protein co-treated with Panobinostat co-treated with dorsomorphin co-treated with 4-(5-benzo(1,3)dioxol-5-yl-4-pyridin-2-yl-1H-imidazol-2-yl)benzamide] results in decreased expression of ARMH4 mRNA (PMID 27188386)
- [NOG protein co-treated with Panobinostat co-treated with dorsomorphin co-treated with 4-(5-benzo(1,3)dioxol-5-yl-4-pyridin-2-yl-1H-imidazol-2-yl)benzamide] results in decreased expression of ARNT2 mRNA (PMID 27188386)
- [NOG protein co-treated with Panobinostat co-treated with dorsomorphin co-treated with 4-(5-benzo(1,3)dioxol-5-yl-4-pyridin-2-yl-1H-imidazol-2-yl)benzamide] results in increased expression of ARRB1 mRNA (PMID 27188386)
- [NOG protein co-treated with Panobinostat co-treated with dorsomorphin co-treated with 4-(5-benzo(1,3)dioxol-5-yl-4-pyridin-2-yl-1H-imidazol-2-yl)benzamide] results in decreased expression of ARX mRNA (PMID 27188386)
- [Cisplatin co-treated with Panobinostat] affects the expression of AS3MT mRNA (PMID 21791302)
- [NOG protein co-treated with Panobinostat co-treated with dorsomorphin co-treated with 4-(5-benzo(1,3)dioxol-5-yl-4-pyridin-2-yl-1H-imidazol-2-yl)benzamide] results in increased expression of ASB9 mRNA (PMID 27188386)
- [NOG protein co-treated with Panobinostat co-treated with dorsomorphin co-treated with 4-(5-benzo(1,3)dioxol-5-yl-4-pyridin-2-yl-1H-imidazol-2-yl)benzamide] results in increased expression of ASCL1 mRNA (PMID 27188386)
- [NOG protein co-treated with Panobinostat co-treated with dorsomorphin co-treated with 4-(5-benzo(1,3)dioxol-5-yl-4-pyridin-2-yl-1H-imidazol-2-yl)benzamide] results in decreased expression of ASIC1 mRNA (PMID 27188386)
- [NOG protein co-treated with Panobinostat co-treated with dorsomorphin co-treated with 4-(5-benzo(1,3)dioxol-5-yl-4-pyridin-2-yl-1H-imidazol-2-yl)benzamide] results in increased expression of ASNS mRNA (PMID 27188386)
- [NOG protein co-treated with Panobinostat co-treated with dorsomorphin co-treated with 4-(5-benzo(1,3)dioxol-5-yl-4-pyridin-2-yl-1H-imidazol-2-yl)benzamide] results in increased expression of ASS1 mRNA (PMID 27188386)
- [NOG protein co-treated with Panobinostat co-treated with dorsomorphin co-treated with 4-(5-benzo(1,3)dioxol-5-yl-4-pyridin-2-yl-1H-imidazol-2-yl)benzamide] results in decreased expression of ASTN1 mRNA (PMID 27188386)
- [NOG protein co-treated with Panobinostat co-treated with dorsomorphin co-treated with 4-(5-benzo(1,3)dioxol-5-yl-4-pyridin-2-yl-1H-imidazol-2-yl)benzamide] results in increased expression of ASTN2 mRNA (PMID 27188386)
- [NOG protein co-treated with Panobinostat co-treated with dorsomorphin co-treated with 4-(5-benzo(1,3)dioxol-5-yl-4-pyridin-2-yl-1H-imidazol-2-yl)benzamide] results in increased expression of ATP13A4 mRNA (PMID 27188386)
- [NOG protein co-treated with Panobinostat co-treated with dorsomorphin co-treated with 4-(5-benzo(1,3)dioxol-5-yl-4-pyridin-2-yl-1H-imidazol-2-yl)benzamide] results in increased expression of ATP23 mRNA (PMID 27188386)
- [NOG protein co-treated with Panobinostat co-treated with dorsomorphin co-treated with 4-(5-benzo(1,3)dioxol-5-yl-4-pyridin-2-yl-1H-imidazol-2-yl)benzamide] results in increased expression of ATP2C2 mRNA (PMID 27188386)
- [NOG protein co-treated with Panobinostat co-treated with dorsomorphin co-treated with 4-(5-benzo(1,3)dioxol-5-yl-4-pyridin-2-yl-1H-imidazol-2-yl)benzamide] results in decreased expression of ATP6V0A2 mRNA (PMID 27188386)
- [NOG protein co-treated with Panobinostat co-treated with dorsomorphin co-treated with 4-(5-benzo(1,3)dioxol-5-yl-4-pyridin-2-yl-1H-imidazol-2-yl)benzamide] results in increased expression of ATP6V0A4 mRNA (PMID 27188386)
- [NOG protein co-treated with Panobinostat co-treated with dorsomorphin co-treated with 4-(5-benzo(1,3)dioxol-5-yl-4-pyridin-2-yl-1H-imidazol-2-yl)benzamide] results in increased expression of ATP6V0D2 mRNA (PMID 27188386)
- [NOG protein co-treated with Panobinostat co-treated with dorsomorphin co-treated with 4-(5-benzo(1,3)dioxol-5-yl-4-pyridin-2-yl-1H-imidazol-2-yl)benzamide] results in increased expression of ATP8B1 mRNA (PMID 27188386)
- [NOG protein co-treated with Panobinostat co-treated with dorsomorphin co-treated with 4-(5-benzo(1,3)dioxol-5-yl-4-pyridin-2-yl-1H-imidazol-2-yl)benzamide] results in increased expression of ATP8B3 mRNA (PMID 27188386)
- [NOG protein co-treated with Panobinostat co-treated with dorsomorphin co-treated with 4-(5-benzo(1,3)dioxol-5-yl-4-pyridin-2-yl-1H-imidazol-2-yl)benzamide] results in decreased expression of ATP9A mRNA (PMID 27188386)
- [NOG protein co-treated with Panobinostat co-treated with dorsomorphin co-treated with 4-(5-benzo(1,3)dioxol-5-yl-4-pyridin-2-yl-1H-imidazol-2-yl)benzamide] results in increased expression of AXIN2 mRNA (PMID 27188386)
- [NOG protein co-treated with Panobinostat co-treated with dorsomorphin co-treated with 4-(5-benzo(1,3)dioxol-5-yl-4-pyridin-2-yl-1H-imidazol-2-yl)benzamide] results in increased expression of B3GNT7 mRNA (PMID 27188386)
- [NOG protein co-treated with Panobinostat co-treated with dorsomorphin co-treated with 4-(5-benzo(1,3)dioxol-5-yl-4-pyridin-2-yl-1H-imidazol-2-yl)benzamide] results in increased expression of BACE2 mRNA (PMID 27188386)
- [NOG protein co-treated with Panobinostat co-treated with dorsomorphin co-treated with 4-(5-benzo(1,3)dioxol-5-yl-4-pyridin-2-yl-1H-imidazol-2-yl)benzamide] results in increased expression of BAG2 mRNA (PMID 27188386)
- [Cisplatin co-treated with Panobinostat] affects the expression of BAG5 mRNA (PMID 21791302)
- [NOG protein co-treated with Panobinostat co-treated with dorsomorphin co-treated with 4-(5-benzo(1,3)dioxol-5-yl-4-pyridin-2-yl-1H-imidazol-2-yl)benzamide] results in increased expression of BAMBI mRNA (PMID 27188386)
- [Cisplatin co-treated with Panobinostat] affects the expression of BATF3 mRNA (PMID 21791302)
- BAX results in increased susceptibility to [Bortezomib co-treated with Panobinostat] (PMID 18445700)
- [NOG protein co-treated with Panobinostat co-treated with dorsomorphin co-treated with 4-(5-benzo(1,3)dioxol-5-yl-4-pyridin-2-yl-1H-imidazol-2-yl)benzamide] results in increased expression of BAZ1A mRNA (PMID 27188386)
- [NOG protein co-treated with Panobinostat co-treated with dorsomorphin co-treated with 4-(5-benzo(1,3)dioxol-5-yl-4-pyridin-2-yl-1H-imidazol-2-yl)benzamide] results in increased expression of BCL11A mRNA (PMID 27188386)
- (+)-JQ1 compound promotes the reaction [Panobinostat affects the expression of BCL2 mRNA] (PMID 26733615)
- [NOG protein co-treated with Panobinostat co-treated with dorsomorphin co-treated with 4-(5-benzo(1,3)dioxol-5-yl-4-pyridin-2-yl-1H-imidazol-2-yl)benzamide] results in decreased expression of BCL2 mRNA (PMID 27188386)
- [Panobinostat co-treated with (+)-JQ1 compound] results in decreased expression of BCL2 protein (PMID 24435446)
- Panobinostat promotes the reaction [(+)-JQ1 compound affects the expression of BCL2 mRNA] (PMID 26733615)
- (+)-JQ1 compound promotes the reaction [Panobinostat results in increased expression of BCL2L11 protein] (PMID 24435446)
